SynGO synapse annotation of Ctbp2
GO-CAM causal activity model. Organism: Mus musculus.
Rationale: Immunoelectron microscopy using the pre-embedding immunoperoxidase method detects CtBP2 immunoreactivity in the molecular layer of the cerebellum exclusively in presynaptic terminals of both asymmetric and symmetric synapses.. Experimental description: Brains of adult C57/BL6 mice of mixed sex were used in all biochemical experiments and for preparation of brain slices p.2.
Gene products: Ctbp2

Annotated activities:
1. activity of Ctbp2 [PMID 22745816]
   occurs in: presynaptic active zone cytoplasmic component (part of glutamatergic synapse (part of cerebellum)) [PMID 22745816]

2. activity of Ctbp2 [PMID 22745816]
   occurs in: presynaptic active zone cytoplasmic component (part of GABA-ergic synapse (part of cerebellum)) [PMID 22745816]